rot-2'-enonate biosynthesis

Source: MetaCyc pathway diagram

Identifier: PWY-6427

Processes:
1. NADPH + H+ + O2 + formononetin => calycosin + NADP+ + H2O
   catalysed by: isoflavone 3'-hydroxylase (inhibited by juglone, tetcyclacis, BAS 110); isoflavone 3'-hydroxylase; isoflavone 3'-hydroxylase [nuclear envelope lumen]
2. calycosin + SAM => H+ + SAH + 7-hydroxy-4'5'-dimethoxyisoflavone
3. 7-hydroxy-4'5'-dimethoxyisoflavone => 2',7-dihydroxy-4',5'-dimethoxyisoflavone
4. SAM + calycosin => SAH + 2',7-dihydroxy-4',5'-dimethoxyisoflavone
5. 2',7-dihydroxy-4',5'-dimethoxyisoflavone + SAM => 7-hydroxy-2',4',5'-trimethoxyisoflavone + SAH + H+
6. 7-hydroxy-2',4',5'-trimethoxyisoflavone => 9-demethylmunduserone
7. 9-demethylmunduserone => rot-2'-enonate
